TP53 (Homo sapiens): relations recorded in Comparative Toxicogenomics Database (part 3 of 3)
Gene-to-gene relations here were derived automatically, often by joining two papers through a shared chemical. They need not mean that one gene acts on the other.

TP53 is affected by amodiaquine [PMID 12082016, 24113242]; amosite asbestos [PMID 16357363]; amsacrine [PMID 11774253, 12082016, 16177561, 17555331]; andrographolide [PMID 18619950, 19097688]; anthra[1,9-cd]pyrazol-6(2H)-one [PMID 15034932, 16046226, 16061660, 16450001, 17292493, 20191265 and 7 more]; antineoplastic agent [PMID 22010212]; apigenin [PMID 16023288, 35435491]; arecoline [PMID 22108589]; aristolochic acid A [PMID 33212167, 33938965]; aristolochic acids [PMID 24792323]; arsenite(3-) [PMID 11489357, 12126965, 20199942, 22260869, 22366412, 22447124 and 6 more]; artenimol [PMID 21547369, 31976328]; artesunate [PMID 33259807]; asbestos [PMID 8049841, 25466987]; astilbin [PMID 29471006]; atorvastatin [PMID 29630879]; atrazine [PMID 21333729, 22378314, 34435054, 34663174]; aurofusarin [PMID 29248571]; axitinib [PMID 35435491]; azadirachtin A [PMID 20429769]; azaribine [PMID 35435491]; azathioprine [PMID 14961032, 17979968]; azinphos-ethyl [PMID 35435491]; azinphos-methyl [PMID 35435491]; bafilomycin A1 [PMID 23380477].
TP53 is affected by baicalein [PMID 21457722, 37354967, 38230788]; baicalin [PMID 21457722]; barban [PMID 35435491]; bathocuproine disulfonic acid [PMID 11964141]; belinostat [PMID 19606018]; bendamustine [PMID 12948851]; benomyl [PMID 35435491]; benzene [PMID 8076368, 19505915, 19862502, 21382456]; benzidine [PMID 15748509, 17690521]; benzo[a]pyrene [PMID 9314051, 9789950, 10837373, 11782367, 12807757, 15459018 and 53 more]; benzo[a]pyrene diol epoxide I [PMID 11782367, 15698582, 18085531, 19150397, 20382639, 21983885 and 2 more]; benzo[b]fluoranthene [PMID 21776270, 35435491]; berberine [PMID 20656010, 26712469]; beryllium sulfate [PMID 17395767, 20974702]; beta-carboline [PMID 35435491]; beta-naphthoflavone [PMID 22044530]; betalain [PMID 33522684]; betulinic acid [PMID 33181113]; bexarotene [PMID 19067706]; bicalutamide [PMID 15638997, 29383186]; biphenyl-2-ol [PMID 10334203]; biphenyl-4-amine [PMID 32905825]; bis(2-chloroethyl) sulfide [PMID 9302645, 9665388, 11428642, 19748996, 19845377, 20143454 and 2 more]; bis(2-ethylhexyl) phthalate [PMID 27614199, 31163220, 37734194]; bisphenol A [PMID 14595849, 20060579, 21277958, 23146694, 23222814, 24831732 and 27 more].
TP53 is affected by bisphenol F [PMID 31875995]; bisphenol F diglycidyl ether [PMID 35435491]; bithionol [PMID 35435491]; bleomycin A2 [PMID 24933654, 26800624]; bortezomib [PMID 12393500, 15173093, 15543232, 16373703, 16617327, 17351739 and 6 more]; bosutinib [PMID 35435491]; brassinolide [PMID 20833159]; bucladesine [PMID 22534328]; budesonide [PMID 15475437]; busulfan [PMID 16882877, 35641671]; butanal [PMID 26079696]; butyric acid [PMID 24480522, 34581912]; cadmium atom [PMID 10531375, 12189181, 17174997, 21467746, 23095357, 24212999 and 6 more]; cadmium dichloride [PMID 10531375, 12676607, 16600092, 17174997, 19615436, 21181359 and 14 more]; caffeic acid [PMID 11522280, 19442820]; caffeine [PMID 12393500, 12811820, 16024610, 16777994, 17919456, 17977830 and 9 more]; calcitriol [PMID 12071473]; calyculin a [PMID 25195822]; camptothecin [PMID 9673414, 11741290, 12082016, 13679428, 17555331, 17881359 and 4 more]; cannabidiol [PMID 27918106, 30096889, 30713602, 31349651, 32553926, 32992648 and 2 more]; capsaicin [PMID 9461043, 14871840, 16540674, 17292493, 18991268, 19139269 and 6 more]; carbamate ester [PMID 19376255]; carbamazepine [PMID 24752500]; carbendazim [PMID 35435491]; carbofuran [PMID 22445671].
TP53 is affected by carboplatin [PMID 9664115, 15131059, 33002289]; carfilzomib [PMID 30818834, 35435491]; carmustine [PMID 15735757, 16193384, 18632648]; carteolol [PMID 37120125]; casticin [PMID 29098808]; cefalotin [PMID 15012731]; cefotaxime [PMID 15012731]; celastrol [PMID 27374097]; celecoxib [PMID 16507397, 18202791, 18760266, 19706164]; cepharanthine [PMID 31255635]; ceramide [PMID 23495037, 25195822]; ceric oxide [PMID 24987704]; cerium [PMID 35641671]; cetrorelix [PMID 21062912]; chalcones [PMID 32856275]; chelator [PMID 30911355]; chlorambucil [PMID 8822937, 18092340, 35435491]; chlorfenvinfos [PMID 35435491]; chloroacetaldehyde [PMID 25596134]; chloroethene [PMID 12010862, 12670519, 14979067, 16474264, 16881598, 17384900 and 1 more]; chloroform [PMID 8076368]; chloropicrin [PMID 22516760, 24548678, 31884112]; chloroquine [PMID 12082016, 18089834, 22927544]; chlorpyrifos [PMID 12464398, 17452286, 27993609, 30176333, 30981936, 31310849 and 2 more]; chlorpyrifos-methyl [PMID 35435491].
TP53 is affected by cholesterol [PMID 35385781]; chromium atom [PMID 18024214, 18602874]; chromium(6+) [PMID 10574974, 10788560, 14971653, 15831465, 16166740, 22666341 and 6 more]; chrysin [PMID 14634213, 25770930, 35435491]; ciclopirox [PMID 35435491]; cidofovir anhydrous [PMID 11697818, 25596134]; cilostazol [PMID 10642304]; cinnamaldehyde [PMID 17178418]; cisplatin [PMID 9664115, 12082016, 12712633, 12807743, 14562046, 14678968 and 65 more]; cladribine [PMID 35435491]; clodronic acid [PMID 25596134]; clofarabine [PMID 24239893, 35435491]; clopidogrel [PMID 9447704]; clotrimazole [PMID 10223459]; clozapine [PMID 16160616]; cobalt atom [PMID 21598295, 23052192, 24068677]; cobalt dichloride [PMID 10951577, 19714248, 20974702, 21687937, 22269387, 23380477 and 2 more]; colforsin daropate hydrochloride [PMID 10642304]; copper(II) chloride [PMID 29803612]; copper(II) oxide [PMID 22077320, 25336953, 32285662]; copper(II) sulfate [PMID 15001399, 27825931]; cordycepin [PMID 28987792, 33520990, 36881089]; coumaphos [PMID 35435491]; coumarin [PMID 32578917]; coumarin 460 [PMID 35435491].
TP53 is affected by cridanimod [PMID 35435491]; crocidolite asbestos [PMID 12676607, 17331233, 20705543, 21570478, 23634900]; cryptolepine [PMID 16120219]; crystal violet [PMID 24535435, 35435491]; cudraflavone B [PMID 23881456]; curcumin [PMID 17041101, 17332930, 18462866, 19020741, 21134073, 22714040 and 10 more]; cycloheximide [PMID 15016801, 20943951, 27993609, 31645432]; cyclophosphamide [PMID 9610789, 19227835, 20655369, 22010212]; cyclosporin A [PMID 20106945, 24244623, 24971338, 25596134, 26884717, 28703385]; cyfluthrin [PMID 31330490]; cypermethrin [PMID 20965546, 21316461, 21840035, 22528246, 24759048, 27704156 and 4 more]; cytarabine [PMID 9703875, 9880587, 10200513, 12082016, 12781215, 14766721 and 7 more]; cytochalasin B [PMID 27640744]; daidzein [PMID 19800779]; daunorubicin [PMID 12112851, 12656675, 21518493, 23872705, 35435491]; deguelin [PMID 22227970, 33512557]; dehydroepiandrosterone [PMID 15752352]; deltamethrin [PMID 32800223]; deoxynivalenol [PMID 19664677, 30668976, 33890134]; dequalinium [PMID 21548882]; desferrioxamine B [PMID 10942736, 16357363, 23483119, 33962019, 35690295]; dexamethasone [PMID 19037090, 22010212]; diallyl disulfide [PMID 11925476, 19202565]; diallyl trisulfide [PMID 19823037, 23754639, 24415872, 28571773]; diazinon [PMID 17452286, 27920530].
TP53 is affected by diazoxon [PMID 35435491]; dibenzo[a,l]pyrene [PMID 15548639, 24954032]; dibutyl phthalate [PMID 35487445]; dichlorine [PMID 35065218]; dichromic acid [PMID 27005777]; diclofenac [PMID 24752500, 29027214, 32087850]; dicoumarol [PMID 14634213, 16061648, 17959154, 22692362, 26630137]; dicrotophos [PMID 28302478, 35435491]; dienestrol [PMID 35435491]; diepoxybutane [PMID 14998682, 20024960, 29405768]; diethyl sulfate [PMID 23830811]; diethyldithiocarbamic acid [PMID 10951577, 11964141]; diethylstilbestrol [PMID 17125941, 27825931]; digitoxin [PMID 22037315]; dihydrocapsaicin [PMID 19139269]; dimethylarsinic acid [PMID 23192986]; dinophysistoxin 2 [PMID 21512803]; dioscin [PMID 22334414, 29990575]; dioxygen [PMID 10657591, 10951577, 19578757, 23144690, 25596134, 29690507 and 5 more]; diphenoxylate [PMID 35435491]; dipyridamole [PMID 35435491]; disodium selenite [PMID 15845651, 20390378, 21515331]; disulfoton [PMID 35435491]; docosahexaenoic acid [PMID 28807874]; dorsomorphin [PMID 19020741, 23274516].
TP53 is affected by doxorubicin [PMID 9815696, 10969820, 11779855, 12006519, 12082016, 14665630 and 78 more]; edifenphos [PMID 35435491]; ellagic acid [PMID 15735102, 23554011, 35179410]; ellipticine [PMID 29471073]; emtricitabine [PMID 31545371]; endosulfan [PMID 29705383]; entinostat [PMID 25699604]; enzyme inhibitor [PMID 23301498]; erlotinib hydrochloride [PMID 25895606, 29274334]; erythrosin B [PMID 9168006]; esculetin [PMID 14634213, 31313495]; estrogen [PMID 18204794]; etacrynic acid [PMID 25817893]; ethacridine [PMID 35435491]; ethanol [PMID 29803612]; ethidium [PMID 35435491]; ethion [PMID 35435491]; ethyl 4-nitrophenyl ethylphosphonate [PMID 35435491]; ethylenediaminetetraacetic acid [PMID 25446071]; etoposide [PMID 9815696, 11895857, 12082016, 15131059, 15964798, 16120219 and 23 more]; eugenol [PMID 15576237]; eurycomanone [PMID 21903368]; famphur [PMID 35435491]; fenamiphos [PMID 35435491]; fenbendazole [PMID 23411599, 35569513].
TP53 is affected by fenitrothion [PMID 35435491]; fenofibrate [PMID 25596134]; fenpyroximate [PMID 36933581]; fensulfothion [PMID 35435491]; fenthion [PMID 35435491]; fenticlor [PMID 35435491]; fentin acetate [PMID 35435491]; ferrosoferric oxide [PMID 30098274]; fingolimod hydrochloride [PMID 25939952]; fipronil [PMID 21296133]; fisetin [PMID 21216935, 22931364]; flame retardant [PMID 19356805, 19858236, 26808241]; flavanone [PMID 22056764]; flavanones [PMID 21616090]; floxuridine [PMID 19015155, 35435491]; fluazinam [PMID 21907236]; flubendazole [PMID 32652169]; flucytosine [PMID 15592511]; flumethrin [PMID 34142587]; fluoranthene [PMID 22120587]; fluorometholone [PMID 35264022]; fluoxetine [PMID 18836303]; flurbiprofen [PMID 11687965, 15710360]; flusalan [PMID 35435491]; folic acid [PMID 16361273, 16611376, 22183962, 26056802, 27113042, 29250709 and 1 more].
TP53 is affected by fonofos [PMID 35435491]; formaldehyde [PMID 15715472, 22525295, 26400731]; formic acid [PMID 10942736]; formononetin [PMID 28414026]; fosthiazate [PMID 35435491]; fostriecin [PMID 24954032]; fotemustine [PMID 25125662]; fructose-1,6-diphosphate [PMID 33078453]; fulvestrant [PMID 15870704, 24169358, 29383186]; fumaraldehyde [PMID 35750087]; fumonisin B1 [PMID 27757495]; gallic acid [PMID 21887735, 33002289]; ganciclovir [PMID 15592511]; gefitinib [PMID 29383186]; geldanamycin [PMID 17293044, 24211270]; gemcitabine [PMID 12082016, 16601104, 17671697, 35435491]; genistein [PMID 15177039, 15896711, 19800779, 22626855, 26768552]; geraniol [PMID 27683099]; gingerol [PMID 18030663, 25034532, 28988496]; ginsenoside Rg1 [PMID 34783124]; gliclazide [PMID 33652124]; glimepiride [PMID 33652124]; glucoside [PMID 33422634]; glutaraldehyde [PMID 28236482]; glutathione [PMID 10897038, 12807757, 17555331, 19202565, 22927544, 27634759].
TP53 is affected by glutathione disulfide [PMID 15993333, 17555331]; glyburide [PMID 33652124]; glycerol [PMID 15975526]; glycitein [PMID 19800779]; glycyrrhizinic acid [PMID 35844403]; graphene oxide [PMID 33219560, 33219585]; guggulsterone [PMID 35123992]; harmalol [PMID 27590872]; heparin [PMID 20201787]; heptachlor [PMID 9544696]; hesperetin [PMID 15795422, 37487865]; hexachlorocyclohexane [PMID 18174961]; hexachlorophene [PMID 35435491]; hexadecanoic acid [PMID 24451382, 32369900]; hexanal [PMID 12921975]; homocysteine [PMID 29250709]; hycanthone [PMID 35435491]; hydralazine [PMID 12082016, 17183730]; hydrazone [PMID 22056764, 30843494]; hydrogen peroxide [PMID 9535218, 9989825, 10531375, 11964141, 12414117, 12419474 and 32 more]; hydrolysable tannin [PMID 35435491]; hydroquinone [PMID 17875398, 26047893, 27515134, 33771647, 33932074, 35123993]; hydroxamic acid [PMID 19084294]; hydroxyurea [PMID 10978678, 16005713, 21840268, 25125662, 32466334]; ibuprofen [PMID 25596134].
TP53 is affected by ifosfamide [PMID 25596134]; imatinib methanesulfonate [PMID 33070465]; indole-3-methanol [PMID 29992829]; indometacin [PMID 10403534, 11260862, 29027214, 36868495]; inuviscolide [PMID 17919456]; iohexol [PMID 29705293]; iopamidol [PMID 29705293]; irinotecan [PMID 16373703, 16963839, 22510560, 22898888, 35435491]; iron molecular entity [PMID 28483490]; isatin [PMID 17327230]; isocarbophos [PMID 35435491]; isocyanates [PMID 19283680]; isofenphos [PMID 35435491]; isoprenaline [PMID 24286936]; isoprocarb [PMID 35435491]; isovitexin [PMID 37939611]; isovitexin 8-C-beta-glucoside [PMID 21803027]; ivermectin [PMID 24658405]; juglone [PMID 29992683]; kaempferol [PMID 19028473, 37115092]; ketamine [PMID 19919587]; kresoxim-methyl [PMID 30818834]; lapachol [PMID 35435491]; lead nitrate [PMID 31682781]; lead(0) [PMID 19921347, 22610977, 29630945, 30738203, 32976933].
TP53 is affected by leptomycin B [PMID 15459018, 15625077, 16467109, 19010883, 19751709, 21454520 and 2 more]; leptophos [PMID 35435491]; levamisole [PMID 11139434]; lificiguat [PMID 19481069]; limonene [PMID 12921557]; linalool [PMID 19922762, 26703569]; lithium chloride [PMID 17210701]; lovastatin [PMID 17088865, 21199873]; lupeol [PMID 27235710]; lycopene [PMID 16886892]; magnesium oxide [PMID 27920530]; malathion [PMID 12762645, 18204794, 19787260, 21628957, 31535366, 36796534]; maleimide; malonaldehyde [PMID 30658077]; mancozeb [PMID 27235710]; masoprocol [PMID 15034932]; mechlorethamine [PMID 16738803, 35312310]; medroxyprogesterone acetate [PMID 22534328]; melatonin [PMID 12071473, 19012662, 24799992, 33962019, 38000455]; melphalan [PMID 35435491]; menadione [PMID 19082730, 21533478, 25005833, 35435491]; meradimate [PMID 35435491]; mercaptopurine [PMID 35435491]; metformin [PMID 29185360]; methamidophos [PMID 35435491].
TP53 is affected by methotrexate [PMID 17400583, 19548002, 19900424, 21114963, 21624110, 21678067 and 4 more]; methoxsalen [PMID 22796345, 23907605]; methoxyacetic acid [PMID 21573189]; methoxychlor [PMID 32466334]; methyl caffeate [PMID 25481497]; methyl isocyanate [PMID 19513903]; methyl methanesulfonate [PMID 10531375, 20655369, 25078064, 30581319, 32087850]; methylarsonic acid [PMID 23192986]; methylarsonous acid [PMID 18085531, 19382146, 22108045]; methylene bis(thiocyanate) [PMID 35435491]; methylene blue [PMID 35435491]; methylisothiazolinone [PMID 29110394, 31629900]; methylmercury chloride [PMID 37210002]; methylmercury compound [PMID 20153410]; metiram [PMID 32800223]; mevinphos [PMID 35435491]; microcystin RR [PMID 19111056]; microcystin-LR [PMID 16624733, 18214937, 20421190, 22407967, 22539157, 31157505 and 1 more]; midostaurin [PMID 15542774]; mitomycin C [PMID 12082016, 16186332, 16598767, 18647660, 19834285, 20536192 and 4 more]; mitoxantrone [PMID 35435491]; molinate [PMID 35435491]; molybdenum atom [PMID 26391003]; mono(2-ethylhexyl) phthalate [PMID 21515331, 24706461, 28988496]; monobenzone [PMID 35435491].
TP53 is affected by monobenzyl phthalate [PMID 35487445]; monomethyl succinate [PMID 21548882]; morin [PMID 28689916]; morphine [PMID 12702572, 12927789, 19397953]; motexafin gadolinium [PMID 20530418]; mozavaptan [PMID 35435491]; mycophenolic acid [PMID 35435491]; myo-inositol hexakisphosphate [PMID 16357363, 38000455]; myricetin [PMID 32220605, 32342131]; myricitrin [PMID 23639522]; naloxone [PMID 12927789, 19397953]; naphthalene [PMID 21732540]; naphthalenes [PMID 17224139]; naringin [PMID 22847135]; neocuproine [PMID 29803612]; nickel atom [PMID 20577783, 23195993, 23776134, 24068677, 36073959]; nickel dichloride [PMID 21466819, 23566959, 25446071, 28552779, 29110037]; nickel ferrite [PMID 21382431, 25966046]; nickel sulfate [PMID 20493934, 21776270, 23568779]; niclosamide [PMID 22576131, 25988281, 29031202, 30258081, 36318118]; nicotinamide [PMID 12782109, 18482975, 26712469]; nifedipine [PMID 12082016]; nifuroxazide [PMID 35435491]; nilotinib [PMID 29370077]; ninhydrin [PMID 35435491].
TP53 is affected by nitenpyram [PMID 35568224]; nitric oxide [PMID 10608825, 15177039, 15979383, 16024610, 17555331]; nitrofurazone [PMID 15488632]; nitrogen mustard [PMID 17204746]; nitrogen oxide [PMID 16041517]; nitroprusside [PMID 15979383]; nocodazole [PMID 21559451, 28412508]; norethisterone [PMID 15905198]; ochratoxin A [PMID 19367635, 19562491, 23208426, 28286205, 28710020, 31154016 and 2 more]; octreotide [PMID 21764706]; okadaic acid [PMID 18937299, 21512803, 24954032, 31926150]; olanzapine [PMID 16160616]; olaparib [PMID 25531448, 26544897]; oleanolic acid [PMID 37345903]; oleic acid [PMID 32369900]; olomoucine [PMID 16628227]; omacetaxine mepesuccinate [PMID 31307525]; omethoate [PMID 28718371]; organometallic compound [PMID 17210701, 26391003]; ouabain [PMID 31436044]; oxaliplatin [PMID 19015155, 19728331, 19735649, 20708607]; oxamyl [PMID 35435491]; oxycarboxin [PMID 35435491]; ozone [PMID 32992648, 35936665]; p-Coumaric acid [PMID 29879413].
TP53 is affected by p-coumaric acid [PMID 29879413]; paclitaxel [PMID 9041188, 9231689, 11774260, 12082016, 12440809, 14991574 and 9 more]; paeoniflorin [PMID 22269387]; panobinostat [PMID 23681230]; para-Nitrosodiphenylamine [PMID 35435491]; paracetamol [PMID 21420995, 25704631, 33387578]; paraquat [PMID 10969820, 11369509, 15162845, 15458575, 17561093, 18253895 and 10 more]; parathion [PMID 12762645, 17390078, 17622325, 19787260, 35435491]; parathion-methyl [PMID 18418871, 35435491]; parthenolide [PMID 16024633]; patulin [PMID 19744505]; pectolinarigenin [PMID 37393350]; pentachlorophenol [PMID 12724925, 35435491]; pentamidine [PMID 20144237]; pentanal [PMID 26079696]; pentetic acid [PMID 21557991]; perfluorohexanesulfonic acid [PMID 34843762]; perfluorooctane-1-sulfonic acid [PMID 18407306, 19468714, 24301089, 24616003, 29063134, 29524743 and 1 more]; perfluorooctanoic acid [PMID 25868421, 34765786]; pergolide [PMID 15081873]; perifosine [PMID 30265530]; pesticide [PMID 32869731]; phenethyl caffeate [PMID 17204746, 22692362, 26056802]; phenethyl isothiocyanate [PMID 16054126]; phenindione [PMID 14634213].
TP53 is affected by phenylmercury acetate [PMID 35435491]; phenytoin [PMID 11134551]; phloretin [PMID 34896434]; phorate [PMID 35435491]; phorbol 13-acetate 12-myristate [PMID 8076368, 8927716, 10910098, 15542774]; phosmet [PMID 35435491]; phosphamidon [PMID 35435491]; phosphatidylcholine(1+) [PMID 21695227]; phoxim [PMID 35435491]; phthalaldehyde [PMID 35435491]; picoxystrobin [PMID 30818834, 35435491]; pinostrobin [PMID 37208425]; pinosylvin [PMID 23333577]; piperine [PMID 30935902]; pirimicarb [PMID 35435491]; piroxicam [PMID 21858171]; platycodin D [PMID 27432230]; poly(ethylene imine) [PMID 25988281]; poly(vinylpyrrolidone) [PMID 27387714]; polychlorinated dibenzodioxine [PMID 17850846]; polychlorobiphenyl [PMID 24960055]; polycyclic arene [PMID 19892797]; polymyxin B2 [PMID 37354967]; polyphenol [PMID 26800624, 30529121]; polysaccharide [PMID 23911803].
TP53 is affected by potassium bromate [PMID 20067818, 25015661]; potassium chromate [PMID 12727806, 25977998]; potassium dichromate [PMID 20493934, 35435491]; pravastatin [PMID 15625077, 20884875]; proanthocyanidin [PMID 29654773]; procyanidin [PMID 15827326]; progesterone [PMID 14529565, 18850315, 37009741]; propachlor [PMID 35435491]; propanal [PMID 26079696]; propetamphos [PMID 35435491]; propofol [PMID 28804952]; propylparaben [PMID 24481588, 25086368]; prostaglandin E2 [PMID 18446786, 23495037]; prothiofos [PMID 35435491]; pterostilbene [PMID 20152895]; pyrazophos [PMID 35435491]; pyrogallol [PMID 20191265]; pyrroles [PMID 30543781]; pyrrolidine dithiocarbamate [PMID 11964141]; quartz [PMID 27917503, 35499148]; quercetin [PMID 14715546, 15177039, 15735102, 15795422, 16647178, 16720314 and 24 more]; quinacrine [PMID 12082016, 16177561, 35435491]; quinalphos [PMID 35435491]; quinoline [PMID 12082016, 18645022]; quizartinib [PMID 34665271].
TP53 is affected by raloxifene hydrochloride [PMID 29705353]; razoxane [PMID 35435491]; reactive oxygen species [PMID 10951577, 11517458, 17136320, 22886373, 26884717, 27634759]; retinoid [PMID 17512204, 19067706]; ribavirin [PMID 32112805, 35435491]; riboflavin [PMID 12654180]; ribonucleotide; rigosertib [PMID 25472472]; ritonavir [PMID 19386116, 20884875]; rivastigmine [PMID 35435491]; romidepsin [PMID 34665271]; rotenone [PMID 18191903, 21223980, 22560901, 23963993, 25725130, 25991017 and 8 more]; rubitecan [PMID 21695227]; ruthenium atom [PMID 17210701, 34896434]; ruthenium molecular entity [PMID 17210701]; rutin [PMID 29962303]; ruxolitinib [PMID 30012499]; salvianolic acid B [PMID 24769256]; sappanchalcone [PMID 21963806, 32590072]; sapropterin [PMID 22183962]; selenomethionine [PMID 17100737, 17205524, 21515331]; seliciclib [PMID 16003486, 16140939, 21217777, 21417417]; selinexor [PMID 37899423]; senecionine [PMID 35357534]; sevoflurane [PMID 19572936].
TP53 is affected by silibinin [PMID 16777994, 19834285]; silicon dioxide [PMID 20060462, 21766316, 22245848, 22931364, 25351596, 26865670 and 2 more]; silver molecular entity [PMID 35385781, 36073799]; silver(1+) nitrate [PMID 22831968]; simvastatin [PMID 15625077, 18804536, 20045437, 21199873]; sirolimus [PMID 11602639, 19560264, 30555576]; sirtinol [PMID 18298901, 23881456]; skatole [PMID 19700606]; sodium arsenite [PMID 11507245, 11813266, 12377979, 15734884, 16338954, 16614167 and 39 more]; sodium azide [PMID 17045927]; sodium benzoate [PMID 16357363]; sodium chloride [PMID 23634900]; sodium chromate [PMID 16283527]; sodium dichromate [PMID 10942736, 21437922, 22561333, 26091798, 27825931]; sodium disulfite [PMID 35067933]; sodium fluoride [PMID 22525295]; sorafenib [PMID 17991738]; staurosporine [PMID 15542774]; stilbenoid [PMID 23059970]; styrene oxide [PMID 11230554]; sulforaphane [PMID 27878984, 36990132]; sulfotep [PMID 35435491]; sulindac [PMID 15713900, 17136320]; sulindac sulfide [PMID 9192825]; sulprofos [PMID 35435491].
TP53 is affected by suramin [PMID 18482975]; syringic acid [PMID 33548266]; syringin [PMID 35580997]; talmapimod [PMID 16617327]; tamoxifen [PMID 16450001, 20549698, 26908177, 30153467, 31681507, 32530119 and 1 more]; tanespimycin [PMID 10564678]; tebupirimfos [PMID 35435491]; temozolomide [PMID 16193384, 20980775, 29164620]; terbufos [PMID 35435491]; terbutylazine [PMID 22445671]; teriflunomide [PMID 10076546]; tert-butyl hydroperoxide [PMID 12419474, 12782109, 17555331, 35690295]; testosterone [PMID 18030663]; tetrachloro-1,4-benzoquinone [PMID 27989139]; tetrachloroethene [PMID 12160929]; tetrachlorvinphos [PMID 35435491]; tetrathiomolybdate(2-) [PMID 37290678]; thalidomide [PMID 20525221]; thapsigargin [PMID 19442820]; theophylline [PMID 8822937]; thimerosal [PMID 35435491]; thioridazine [PMID 35435491]; thiosemicarbazone [PMID 20931265]; thiostrepton [PMID 22321511]; thiourea [PMID 29803612].
TP53 is affected by thymoquinone [PMID 21609759, 31433961, 34627931]; tioguanine [PMID 22010212]; tirapazamine [PMID 15814660]; tiratricol [PMID 35435491]; titanium dioxide [PMID 19695317, 20362650, 20863874, 21067279, 23111874, 30098274 and 3 more]; tocopherol [PMID 15883045]; toluene [PMID 8076368]; topotecan [PMID 12698201, 20038611, 23376119, 25667043, 30818834, 35435491]; triamterene [PMID 35435491]; triazophos [PMID 35435491]; tribufos [PMID 35435491]; tributylstannane [PMID 25743928, 26961604, 36319700]; trichlorfon [PMID 19631781]; trichloroethene [PMID 12160929]; trichostatin A [PMID 15179185, 15964798, 16865256, 19606018, 22626855, 23558232 and 2 more]; triclosan [PMID 34681664]; triethyl phosphate; trifluridine [PMID 35435491]; trimethyl phosphate; trimethylenediamine [PMID 17327230]; triphenyl phosphate [PMID 25333763, 25510514]; triphenyltin analog [PMID 25743928]; tris(2-chloroethyl) phosphate [PMID 28886428]; troglitazone [PMID 11068018, 12595159, 12824901, 15767042, 16303758, 16374840 and 2 more]; tunicamycin [PMID 19699254].
TP53 is affected by tyrphostin AG 1478 [PMID 15734884]; uridine [PMID 27374097]; ursodeoxycholic acid [PMID 20807506]; usnic acid [PMID 22285236, 31715134]; valproic acid [PMID 17183730, 22580532, 22814014, 25979313, 28001369, 29154799 and 1 more]; vanadium dioxide [PMID 33913241]; vanadium molecular entity [PMID 26391003]; vanillin [PMID 17178418]; versicolorin A [PMID 32106047, 33984424]; vinclozolin [PMID 36498866]; vorinostat [PMID 17351739, 19084294, 19631782, 19810103, 21532991, 30818834]; warfarin [PMID 14634213]; withaferin A [PMID 22973447]; wogonin [PMID 21457722]; wortmannin [PMID 12676607, 15489221, 15837074, 16024610, 17534123, 18298901 and 3 more]; xanthohumol [PMID 23085367, 26297991, 27317025]; zearalenone [PMID 29109043, 30668976]; zebularine [PMID 23320119]; zerumbone [PMID 36122806]; zidovudine [PMID 16797627]; zinc acetate [PMID 20530418]; zinc dichloride [PMID 19714248]; zinc molecular entity [PMID 24035972]; zinc oxide [PMID 21903158]; zinc pyrithione [PMID 20151177, 21424779, 21557991].
TP53 is affected by zinc sulfate [PMID 15001399, 18951928]; zoledronic acid [PMID 20349282, 25596134, 35587103]; zoxamide [PMID 35435491].
TP53 is in a complex with ARNT; ATF3; BAX; BBC3; BCL2 [PMID 12667443]; BCL2L1 [PMID 12667443]; BECN1; BIRC5; CARM1; CD44; CDKN1A [PMID 7624128]; CES2; COL13A1; COL7A1; CREBBP; CYP1A1; DAPK1; DUT; E2F1; EP300 [PMID 11070080]; ESR1 [PMID 10766163]; ETS1; FPR1; GDF15; GSK3B.
TP53 is in a complex with HIF1A; HMGB1; HMOX1; HSPA9; IKBKB; JUN; KAT2B; KDM8; MAPK8; MAPK9; MDM2 [PMID 10766163, 11070080, 14681455, 14707283, 15210108, 18172499 and 3 more]; MIR34A; MIR34B; NFE2L2; NQO1; PARP1; PML; POLH; PRKN; PTGS2; RAB6C; RAD51 [PMID 15064730]; RELA; RRM2B; SESN1.
TP53 is in a complex with SIRT1 [PMID 11672523]; SMARCA4; SMARCC1; SP1 [PMID 15674334]; STK17A; TNFRSF10B; TP53AIP1; TP63; TP73; TPT1; UBE2C.